# PACSIN2
Organism: Homo sapiens

Complexes listed under this subunit:
1. PACSIN2 x2 [PDB; PDB:3abh, PDB:3q0k, PDB:3aco, PDB:3haj]